Text mining of the figure suggests these Homo sapiens genes: CTNNB1, BMP2, RUNX2, MMP2, MMP9

Caption: ECM stiffness rather than matrix adhesivity affects osteosarcoma cell growth through regulation of the integrin-mediated FA signaling pathway, whereas osteoblasts are mainly affected by ECM adhesion ligands through modulation of the integrin-mediated AJ signaling pathway.
Paper: Untangling the response of bone tumor cells and bone forming cells to matrix stiffness and adhesion ligand density by means of hydrogels. Tongmeng Jiang, et al. Biomaterials. 2019 Jan;188:130-143. PMC6279509, Fig. 9
Pathway figure: Untangling the response of bone tumor cells and bone forming cells to matrix stiffness and adhesion ligand density by means of hydrogels
